MNXR154930: reaction in the MetaNetX namespace

Reaction: But-2-enoyl-coa + H2O = (3S)-3-hydroxybutanoyl-CoA
Not balanced or not checked.
Compounds:
- But-2-enoyl-coa (MNXM1092623; biggM:but2encoa)
- H2O (WATER; mnx:WATER), H2O, charge 0, SMILES [H]O[H]
- (3S)-3-hydroxybutanoyl-CoA (MNXM1105912; chebi:57316), C25H38N7O18P3S, charge -4, SMILES C[C@H](O)CC(=O)SCCNC(=O)CCNC(=O)[C@H](O)C(C)(C)COP(=O)([O-])OP(=O)([O-])OC[C@H]1O[C@@H](N2C=NC3=C2N=CN=C3N)[C@H](O)[C@@H]1OP(=O)([O-])[O-]

The same reaction in each source database:
- BiGG BUTH: (S)-3-Hydroxybutanoyl-CoA = H2O H2O + But-2-enoyl-coa
